Pathway figure: Multiomics approach leveraged a cholesterol metabolizing environmental bacterium to understand this metabolic activity in the human gut microbiota
Paper: Deciphering Human Microbiota–Host Chemical Interactions. Justin E. Silpe, et al. ACS Cent Sci. 2021 Jan 27;7(1):20-29. PMC7844856, F2

Caption: A multiomics approach leveraged a cholesterol metabolizing environmental bacterium to understand this metabolic activity in the human gut microbiota. Hog sewage lagoon bacterium E. coprostanoligenes converts cholesterol to coprostanol. Characterization of this activity in cultures revealed the chemical logic of this pathway and led to the discovery of a critical enzyme, IsmA. Homologs of ismA were classified phylogenetically and identified in as-yet-uncultured human gut bacteria. Paired metagenomic–metabolomic samples revealed that ismA+ encoders have less fecal cholesterol and more coprostanol than nonencoders. ismA is inversely correlated with serum cholesterol levels, suggesting that gut bacterial cholesterol metabolism may reduce host cholesterol levels and risk for cardiovascular disease.
